Gde1 (Glycerophosphodiester phosphodiesterase 1, Q9JL56), Mus musculus
============================================================

Lipid metabolism enzyme curated in SwissLipids (SLP:000001124). Curated reactions: 8.

- H2O + N-(5Z,8Z,11Z,14Z-eicosatetraenoyl)-sn-glycero-3-phosphoethanolamine => H+ + anandamide + sn-glycerol 3-phosphate [RHEA:45429]
- H2O + N-(9Z-octadecenoyl)-sn-glycero-3-phosphoethanolamine => sn-glycerol 3-phosphate + N-(9Z-octadecenoyl) ethanolamine + H+ [RHEA:45433]
- H2O + N-hexadecanoyl-sn-glycero-3-phosphoethanolamine => H+ + N-hexadecanoyl ethanolamine + sn-glycerol 3-phosphate [RHEA:45437]
- H2O + N-eicosanoyl-sn-glycero-3-phosphoethanolamine => N-eicosanoyl ethanolamine + sn-glycerol 3-phosphate + H+ [RHEA:45441]
- N-(4Z,7Z,10Z,13Z,16Z,19Z)-docosahexaenoyl-sn-glycero-3-phosphoethanolamine + H2O => N-(4Z,7Z,10Z,13Z,16Z,19Z)-docosahexaenoyl ethanolamine + H+ + sn-glycerol 3-phosphate [RHEA:45445]
- 1 H2O + 1 1-O-(1Z-octadecenyl)-sn-glycero-3-phospho-(N-hexadecanoyl)-ethanolamine => 1 N-hexadecanoyl ethanolamine + 1 H+ + 1 1-(1Z-octadecenyl)-sn-glycero-3-phosphate [RHEA:53185]
- 1 H2O + 1 1-(1Z-octadecenyl)-sn-glycero-3-phospho-(N-9Z-octadecenoyl)-ethanolamine => 1 H+ + 1 N-(9Z-octadecenoyl) ethanolamine + 1 1-(1Z-octadecenyl)-sn-glycero-3-phosphate [RHEA:53189]
- 1 H2O + 1 1-(1Z-octadecenyl)-sn-glycero-3-phospho-(N-5Z,8Z,11Z,14Z-eicosatetraenoyl)-ethanolamine => 1 anandamide + 1 H+ + 1 1-(1Z-octadecenyl)-sn-glycero-3-phosphate [RHEA:53193]